Organism: Scenedesmus vacuolatus (Green alga) (Coelastrella vacuolata)

Member: Glyceraldehyde-3-phosphate dehydrogenase A, chloroplastic, gene GapA, UniProt Q8VXQ9, EC 1.2.1.13
  D-glyceraldehyde 3-phosphate + phosphate + NADP(+) = (2R)-3-phospho-glyceroyl phosphate + NADPH + H(+) [RHEA:10296]
  Location: Plastid, chloroplast

Pathway: Calvin cycle (carbohydrate biosynthesis) in Scenedesmus vacuolatus (Green alga) (Coelastrella vacuolata).
